Decreased, Mitochondrial Fatty Acid Beta Oxidation
Key event 860, AOP-Wiki

Level of organisation: Molecular
Cell type: hepatocyte
Component: process fatty acid beta-oxidation (GO:0006635), object fatty acid (CHEBI:35366), action decreased
Upstream events: Decrease, Acyl-CoA dehydrogenases
Downstream events: Accumulation, Triglyceride
Taxa (evidence): Homo sapiens (high), Mus musculus (high)
Life stages: Not Otherwise Specified
Sex: Male (high), Female (high)

Part of:
- Glucocorticoid Receptor activation leading to hepatic steatosis (AOP 318, as key event)

How it works:
PPARα acts as a positive transcriptional regulator for many of the genes involved in mitochondrial fatty acid beta oxidation as well as genes involved in the pre- and post-processing of fatty acids in peroxisomal pathways (Desvergne and Wahili 1999, Kersten 2014). Thus, decreased PPARα nuclear signaling results in decreased transcriptional expression of genes that are regulated by PPARα, and subsequently, decreased expression of the coded proteins and enzymes that ultimately decrease fatty acid metabolism within the mitochondria.
Genes Involved: As reviewed in Kersten (2014), the genes (and associated functions) regulated by PPARα in the mitochondrial processing of fatty acids include the following: (1) Import of acyl-CoAs into the mitochondria is facilitated by PPARalpha-induced increases in expression of carnitine palmitoyl-transferases 1a, 1b, and 1 (Cpt1a, Cpt1b, Cpt2) and acyl-carnitine translocase (Slc25a20, Brandt et al 1998; Mascaro et al 1998). (2) The first step of mitochondrial beta-oxidation is catalyzed by length-specific acyl-CoA hydrogenases (Acadvl, Acadl, Acadm, Acads; Aoyama et al 1998, Gulick et al 1994). (3) The three subsequent steps in mitochondrial beta-oxidation that successively release acetyl-CoAs from the hydrocarbon chain are catalyzed by the mitochondrial trifunctional enzyme (Hadha and Hadhb). These enzymes are replaced upon progressive chain shortening by Hadh and Acaa2. (4) the final PPARalpha targets include Eci1, Eci2, Decr1, and Hsd17b10 which convert unsaturated and 2-methlylated aclyl-CoAs into intermediates of beta-oxidation (Sanderson et al 2008, Aoyama et al 1998).
Metabolism Affected: Mitochondrial processing of fatty acids involves: (1) Import of short, medium and long chain fatty acids (<C20) acyl-CoAs into the mitochondria by carnitine palmitoyl-transferases 1a, 1b, and 1 (Cpt1a, Cpt1b, Cpt2) and acyl-carnitine translocase (Slc25a20, Brandt et al 1998; Mascaro et al 1998, Kersten et al 2014). (2) The first step of beta-oxidation catalyzed by the length-specific acyl-CoA hydrogenases (Acadvl, Acadl, Acadm, Acads; Aoyama et al 1998, Gulick et al 1994, Kersten et al 2014). (3) The three subsequent steps in mitochondrial beta-oxidation that successively release acetyl-CoAs from the hydrocarbon chain are catalyzed by the mitochondrial trifunctional enzyme (Hadha and Hadhb, Kersten et al 2014). These enzymes are replaced upon progressive chain shortening by Hadh and Acaa2 (Kersten et al 2014). (4) The conversion of unsaturated and 2-methylated acetyl-CoAs into intermediates of beta-oxidation are catalyzed by Eci1, Eci2, Decr1, and Hsd17b10 (Sanderson et al 2008, Aoyama et al 1998, Kersten et al 2014).

How it is measured or detected:
Beta oxidation of fatty acids in mitochondria has been measured using mouse liver homogenates where a radio-labeled fatty acid substrate was reacted for 30 minutes and then centrifuged to separate reaction products for fractional radioactivity measurements (Aoyama et al 1998). Comparative measures of reaction products were also measured where potassium cyanide was added to the reaction mixture to inhibit mitochondrial beta oxidation activity to normalize the contribution of mitochondrial enzymatic reactions to the overall reaction product (Aoyama et al 1998).
Various methods were used for gene expression investigations. Brandt et al (1998) investigated concentration response effects of Oleate, Decanoate and Hexanoate fatty acid chains on mitochondrial carnitine palmitoyl-transferases I (M-CPT I) expression using promoter-reporter plasmid MCPT.Luc.1025 reporter transfected into rat neonate cardiac myocytes. Human M-CPT I was investigate using an analogous method (Brandt et al 1998). Expression of human medium chain acyl-CoA dehydrogenase (MCAD) was investigated using a MCAD.luc.1054 reporter transfected into HepG2 cells in response to fatty acids with various chain lengths (Gulick et al 1994). Investigation of various enzymes involved in hepatic fatty acid metabolism described in Aoyama et al (1998) were investigated using Western immunoblot quantitiation.

Taxonomic applicability:
Human (as reviewed in Brandt et al 1998, Evans et al 2004, Gulick et al 1994, Kersten 2014 and Desvergne and Wahli 1999). Mouse (as measured in Aoyama et al 1998, and as reviewed in Kersten 2014 and Desvergne and Wahli 1999).

References:
Aoyama, T., Peters, J.M., Iritani, N., Nakajima, T., Furihata, K., Hashimoto, T., et al., 1998. Altered constitutive expression of fatty acid-metabolizing enzymes in mice lacking the peroxisome proliferator-activated receptor alpha (PPARalpha). Journal of Biological Chemistry 273:5678e5684.
Brandt, J.M., Djouadi, F., Kelly, D.P., 1998. Fatty acids activate transcription of the muscle carnitine palmitoyltransferase I gene in cardiac myocytes via the peroxisome proliferator-activated receptor alpha. Journal of Biological Chemistry 273:23786e23792.
Desvergne B, Wahli W (1999) Peroxisome proliferator-activated receptors: nuclear control of metabolism. Endocrine Reviews 20(5): 649-688.
Gulick, T., Cresci, S., Caira, T., Moore, D.D., Kelly, D.P., 1994. The peroxisome proliferator-activated receptor regulates mitochondrial fatty acid oxidative enzyme gene expression. Proceedings of the National Academy of Sciences of the United States of America 91:11012e11016.
Kersten S. 2014. Integrated physiology and systems biology of PPARalpha. Molecular Metabolism 2014, 3(4):354-371.
Mascaro, C., Acosta, E., Ortiz, J.A., Marrero, P.F., Hegardt, F.G., Haro, D., 1998. Control of human muscle-type carnitine palmitoyltransferase I gene transcription by peroxisome proliferator-activated receptor. Journal of Biological Chemistry 273:8560e8563.
Sanderson, L.M., de Groot, P.J., Hooiveld, G.J., Koppen, A., Kalkhoven, E., Muller, M., et al., 2008. Effect of synthetic dietary triglycerides: a novel research paradigm for nutrigenomics. PLoS One 3:e1681.